3-methyladenosine
Homo sapiens, Comparative Toxicogenomics Database, MeSH C031080

Interactions in context:
- 3-methyladenosine affects the reaction [NACC1 affects the susceptibility to Cisplatin] (PMID 21743489)
